UPF1 (Homo sapiens): relations recorded in PhosphoSitePlus

UPF1 has its phosphorylation controlled by AKT1 [PMID 24719451, 35675814]; AKT2 [PMID 24719451, 35675814]; AKT3 [PMID 24719451, 35675814]; SMG1 [PMID 11544179, 17525332, 18220336, 18669648, 19276368, 19351860 and 35 more].
UPF1 has its state changed by SMG1 [PMID 11331269, 11544179, 14636577, 16452507, 17525332, 18220336 and 41 more].